Relations of Homo sapiens TNPO1 in Comparative Toxicogenomics Database, through Pathway Commons
This database curates links between chemicals and genes. Its gene-to-gene pairs are inferred by rule, often only because both genes are linked to the same chemical, so the cited papers may not show a direct effect.

TNPO1 has its expression controlled by NOG [PMID 27188386].
TNPO1 has its state changed by AQP7 [PMID 11972053, 32406909]; AQP9 [PMID 11972053, 19341753, 32406909]; AS3MT [PMID 28537708, 32406909]; CD247 [PMID 10843682, 24792400]; CD28 [PMID 10843682, 24792400]; CD3D [PMID 10843682, 24792400]; CD3E [PMID 10843682, 24792400]; CD3G [PMID 10843682, 24792400]; CTSL [PMID 23968587, 32406909]; CYP27B1 [PMID 10843682, 16494812, 21542014, 26704532]; FGF23 [PMID 10843682, 15264182, 15917335, 16020653]; GC [PMID 6894152, 10843682]; GSTO1 [PMID 16930657, 32406909]; OGA; PNP [PMID 12928150, 19248796, 32406909]; PTH [PMID 10843682, 15891005]; SLCO1B1 [PMID 16479312, 32406909].
TNPO1 is affected by 1-nitropyrene [PMID 19041380]; 17beta-estradiol [PMID 16514628]; 2,2',4,4'-Tetrabromodiphenyl ether [PMID 31675489]; 2,3,7,8-tetrachlorodibenzodioxine [PMID 21570461, 22574217]; 2-methylcholine [PMID 21179406]; 4,4'-sulfonyldiphenol [PMID 34186270]; Aflatoxin B2 alpha [PMID 30157460]; Bisphenol B [PMID 34186270]; N-acetyl-L-cysteine [PMID 19409983]; Resveratrol [PMID 26667767]; Selenium [PMID 19244175]; Vitamin E [PMID 19244175]; acrolein [PMID 32699268]; afimoxifene [PMID 16514628]; aflatoxin B1 [PMID 27153756, 30157460]; all-trans-retinoic acid [PMID 15498508, 33167477]; alpha-pinene [PMID 32699268]; aristolochic acid A [PMID 33212167]; arsenite(3-) [PMID 32406909]; benzo[a]pyrene [PMID 27901495, 30157460]; benzo[a]pyrene diol epoxide I [PMID 19150397]; bisphenol A [PMID 34186270, 37567409]; butanal [PMID 26079696]; cadmium atom [PMID 23369406]; cadmium sulfate [PMID 12064557, 14676411].
TNPO1 is affected by calcitriol [PMID 10843682, 16847355]; cobalt dichloride [PMID 19376846]; copper(II) sulfate [PMID 19549813]; cyclosporin A [PMID 20106945, 25562108]; dicrotophos [PMID 28302478]; dorsomorphin [PMID 27188386]; entinostat [PMID 27188386]; enzyme inhibitor [PMID 23301498]; fulvestrant [PMID 16514628]; hydrogen peroxide [PMID 20044591]; ivermectin [PMID 32959892]; lipopolysaccharide [PMID 26667767]; manumycin A; methylmercury chloride [PMID 23179753, 28001369]; ozone [PMID 32699268]; paracetamol [PMID 26497421, 29067470]; phenylmercury acetate [PMID 26272509, 27188386]; raloxifene hydrochloride [PMID 16514628]; ribonucleotide; sunitinib [PMID 31533062]; tamibarotene [PMID 15498508]; tert-butyl hydroperoxide [PMID 15336504]; testosterone enanthate [PMID 17440010]; uranium atom [PMID 15672453]; urethane [PMID 28818685].
TNPO1 is affected by valproic acid [PMID 23179753, 26272509, 27188386, 29427782]; volatile organic compound [PMID 32699268].
TNPO1 is in a complex with G3BP1; TXNIP.